Phenols
Aquarana catesbeiana, Comparative Toxicogenomics Database, MeSH D010636

Interactions in context:
- Phenols inhibits the reaction [Triiodothyronine binds to TTR protein] (PMID 12649043)
